MIBiG BGC0001342: Cmc-thuggacin A, Cmc-thuggacin B

Organism: Chondromyces crocatus (NCBI taxon 52)
Biosynthetic class: NRPS, Type I; PKS
Locus: GQ981381.1
Annotation: completeness unknown, quality questionable.

Compounds
- Cmc-thuggacin A: C30H43NO7S, 561.2760 Da; SMILES C/C=C(\C)/C=C(\C)/CC(C)C(C(C1C/C=C\C=C\C(CC(C(C2=NC(=CS2)/C=C(/C(=O)O1)\C)CO)O)O)O)O; database ids pubchem:59317598
- Cmc-thuggacin B: C30H43NO7S, 561.2760 Da; SMILES C/C=C(\C)/C=C(\C)/CC(C)C1C(C(C/C=C\C=C\C(CC(C(C2=NC(=CS2)/C=C(/C(=O)O1)\C)CO)O)O)O)O; database ids pubchem:59317595

Genes, in cluster order
- ADH04646.1 (641 aa, + strand): unknown
- ADH04647.1 (485 aa, + strand): unknown
- ADH04648.1 (681 aa, + strand): unknown
- ADH04649.1 (993 aa, + strand): unknown
- ADH04650.1 (142 aa, - strand): unknown
- ADH04651.1 (196 aa, + strand): unknown
- ADH04652.1 (419 aa, + strand): unknown
- ADH04653.1 (543 aa, + strand): unknown. predicted role: biosynthetic, additional; domains PF00561
- ADH04654.1 (419 aa, - strand): unknown
- ADH04655.1 (201 aa, + strand): unknown
- tugE (ADH04656.1; 369 aa, - strand): TugE. predicted role: other
- tugA (ADH04657.1; 6255 aa, + strand): TugA. predicted role: biosynthetic; domain order ACP - PKS_KS(Hybrid-KS) - PKS_AT - PKS_AT - PKS_DH - PKS_KR - PKS_PP - PKS_KS(Modular-KS) - PKS_AT - PKS_DH - PKS_KR - ACP - PKS_KS(Modular-KS) - PKS_AT - PKS_DH - PKS_ER - PKS_KR - PKS_PP - PKS_Docking_Cterm
- tugB (ADH04658.1; 3102 aa, + strand): TugB. predicted role: biosynthetic; domain order PKS_KS(Modular-KS) - PKS_AT - PKS_KR - ACP - PKS_KS(Modular-KS) - PKS_AT - PKS_KR - ACP - PKS_Docking_Cterm
- tugC (ADH04659.1; 3463 aa, + strand): TugC. predicted role: biosynthetic; domain order PKS_Docking_Nterm - PKS_KS(Modular-KS) - PKS_AT - PKS_KR - PKS_PP - PKS_KS(Modular-KS) - PKS_AT - PKS_DH - PKS_KR - ACP - PKS_Docking_Cterm
- tugD (ADH04660.1; 6610 aa, + strand): TugD. predicted role: biosynthetic; domain order PKS_KS(Modular-KS) - PKS_AT - PKS_KR - PKS_PP - PKS_KS(Modular-KS) - PKS_AT - PKS_KR - PKS_PP - Heterocyclization - AMP-binding - PKS_PP - PKS_KS(Modular-KS) - PKS_AT - PKS_DH - PKS_KR - ACP - Thioesterase
- ADH04661.1 (236 aa, - strand): unknown

References: PMID 20416506